Dual effects of NSAIDs on the novel LTCC-mediated LTC4synthesis pathway
NSAIDs, Mitochondria and Calcium Signaling: Special Focus on Aspirin/Salicylates. Yoshihiro Suzuki, et al. Pharmaceuticals (Basel). 2010 May;3(5):1594-1613. PMC4033999, F2
